MNXR146121: phosphoribosyl-ATP pyrophosphohydrolase

Reaction: diphosphate + H(+) + 1-(5-phospho-beta-D-ribosyl)-5'-AMP = 1-(5-phospho-beta-D-ribosyl)-ATP + H2O
Mass and charge balanced.
Compounds:
- diphosphate (MNXM11; chebi:33019), HO7P2, charge -3, SMILES [H]OP(=O)([O-])OP(=O)([O-])[O-]
- H(+) (MNXM1; mnx:PROTON), H, charge 1, SMILES [H+]
- 1-(5-phospho-beta-D-ribosyl)-5'-AMP (MNXM729422; chebi:59457), C15H19N5O14P2, charge -4, SMILES N=C1C2=C(N=CN1[C@@H]1O[C@H](COP(=O)([O-])[O-])[C@@H](O)[C@H]1O)N([C@@H]1O[C@H](COP(=O)([O-])[O-])[C@@H](O)[C@H]1O)C=N2
- 1-(5-phospho-beta-D-ribosyl)-ATP (MNXM1371119; chebi:73183), C15H19N5O20P4, charge -6, SMILES N=C1C2=C(N=CN1[C@@H]1O[C@H](COP(=O)([O-])[O-])[C@@H](O)[C@H]1O)N([C@@H]1O[C@H](COP(=O)([O-])OP(=O)([O-])OP(=O)([O-])[O-])[C@@H](O)[C@H]1O)C=N2
- H2O (WATER; mnx:WATER), H2O, charge 0, SMILES [H]O[H]
EC numbers: 3.6.1.31 (phosphoribosyl-ATP diphosphatase)

The same reaction in each source database:
- KEGG R04035 (phosphoribosyl-ATP pyrophosphohydrolase): 1-(5-Phospho-D-ribosyl)-ATP + H2O <=> Phosphoribosyl-AMP + Diphosphate
- MetaCyc HISTPRATPHYD-RXN: 1-(5-phospho-beta-D-ribosyl)-ATP + H2O => 1-(5-phospho-beta-D-ribosyl)-AMP + diphosphate + H+
- Rhea 22828: 1-(5-phospho-beta-D-ribosyl)-ATP + H2O = 1-(5-phospho-beta-D-ribosyl)-5'-AMP + diphosphate + H(+)
- ModelSEED rxn02834 (Phosphoribosyl-ATP pyrophosphohydrolase; 1-(5-phosphoribosyl)-ATP diphosphohydrolase; R04035; phosphoribosyl-ATP diphosphatase; phosphoribosyl-ATP pyrophosphatase; phosphoribosyladenosine triphosphate pyrophosphatase): H2O + Phosphoribosyl-ATP = PPi + 2 H+ + Phosphoribosyl-AMP
- ModelSEED rxn19898 (phosphoribosyl-ATP pyrophosphatase; 1-(5-phosphoribosyl)-ATP diphosphohydrolase; HISTPRATPHYD-RXN.d; Phosphoribosyl-ATP pyrophosphohydrolase; phosphoribosyl-ATP diphosphatase; phosphoribosyladenosine triphosphate pyrophosphatase): H2O + Phosphoribosyl-ATP = PPi + 2 H+ + Phosphoribosyl-AMP
